MNXR183173: reaction in the MetaNetX namespace

Reaction: 2 UDP (MNXM1102128) + (Gal)2(GalNAc)1(GlcNAc)3 (MNXM174005) = 2 UDP-N-acetyl-alpha-D-glucosamine (MNXM1104529) + (Gal)2(GalNAc)1(GlcNAc)1 (MNXM174003)
Not balanced or not checked.

The same reaction in each source database:
- ModelSEED rxn39790: 2 UDP-N-acetylglucosamine + (Gal)2(GalNAc)1(GlcNAc)1 = 2 UDP + (Gal)2(GalNAc)1(GlcNAc)3
